TPP regulon
Novosphingobium aromaticivorans DSM 12444, RegPrecise 3

Biological process: Thiamine biosynthesis
Effector: Thiamine pyrophosphate
Regulator family: RF00059
Regulog: TPP - Sphingomonadales
Regulator type: RNA regulatory element
Size: 1 genes in 1 operons
Method: comparative genomics reconstruction; positions are relative to the first gene's start codon

Regulated operons:
Operon thiC
  Element: CTCATACCCCGGGGA... at -156 (score 57.5)
  thiC (Saro_1824): Thiamin biosynthesis protein ThiC
